Organism: Shewanella sediminis (strain HAW-EB3)

Sub-pathway: UDP-4-deoxy-4-formamido-beta-L-arabinose from UDP-alpha-D-glucuronate
Step 1 of 3: Bifunctional polymyxin resistance protein ArnA, gene arnA (Ssed_0924), UniProt A8FRR2, EC 2.1.2.13, 1.1.1.305
  UDP-alpha-D-glucuronate + NAD(+) = UDP-beta-L-threo-pentopyranos-4-ulose + CO2 + NADH [RHEA:24702]
  UDP-4-amino-4-deoxy-beta-L-arabinose + (6R)-10-formyltetrahydrofolate = UDP-4-deoxy-4-formamido-beta-L-arabinose + (6S)-5,6,7,8-tetrahydrofolate + H(+) [RHEA:24706]
  Evidence for the pathway: by sequence model
Step 2 of 3: UDP-4-amino-4-deoxy-L-arabinose--oxoglutarate aminotransferase, gene arnB (Ssed_0926), UniProt A8FRR4, EC 2.6.1.87
  UDP-4-amino-4-deoxy-beta-L-arabinose + 2-oxoglutarate = UDP-beta-L-threo-pentopyranos-4-ulose + L-glutamate [RHEA:24710]
  Cofactors: pyridoxal 5'-phosphate
  Evidence for the pathway: by sequence model
Step 3 of 3: Bifunctional polymyxin resistance protein ArnA, gene arnA (Ssed_0924), UniProt A8FRR2, EC 2.1.2.13, 1.1.1.305
  UDP-alpha-D-glucuronate + NAD(+) = UDP-beta-L-threo-pentopyranos-4-ulose + CO2 + NADH [RHEA:24702]
  UDP-4-amino-4-deoxy-beta-L-arabinose + (6R)-10-formyltetrahydrofolate = UDP-4-deoxy-4-formamido-beta-L-arabinose + (6S)-5,6,7,8-tetrahydrofolate + H(+) [RHEA:24706]
  Evidence for the pathway: by sequence model

Pathway: UDP-4-deoxy-4-formamido-beta-L-arabinose biosynthesis (nucleotide-sugar biosynthesis) in Shewanella sediminis (strain HAW-EB3).
